superpathway of erythromycin biosynthesis (without sugar biosynthesis)

Source: MetaCyc pathway diagram

Processes:
1. H+ + propanoyl-CoA + 6 (S)-methylmalonyl-CoA + 6 NADPH => H2O + 6 CO2 + 7 coenzyme A + 6 NADP+ + 6-deoxyerythronolide B
   catalysed by: 6-deoxyerythronolide B synthase (DEBS 3, DEBS 2, DEBS 1)
2. H+ + O2 + 6-deoxyerythronolide B + NADPH => NADP+ + erythronolide B + H2O
   catalysed by: EryF
3. dTDP-β-L-mycarose + erythronolide B <=> H+ + 3-α-mycarosylerythronolide B + dTDP
   catalysed by: SACE_0719
4. 3-α-mycarosylerythronolide B + dTDP-D-desosamine => dTDP + H+ + erythromycin D
   catalysed by: 3-L-mycarosyl erythronolide B desosaminyltransferase complex (SACE_0725, EryCIII)
5. SAM + erythromycin D => SAH + erythromycin B + H+
   catalysed by: EryG
6. NADPH + H+ + O2 + erythromycin B => H2O + NADP+ + erythromycin A
   catalysed by: EryK
7. O2 + NADPH + H+ + erythromycin D => H2O + NADP+ + erythromycin C
   catalysed by: EryK; MegK
8. SAM + erythromycin C => H+ + SAH + erythromycin A
   catalysed by: EryG

Identifier: PWY-6975
